Reaction: phospholipid phosphohydrolase
KEGG reaction R13683

Equation
Phospholipid + H2O <=> Lipid + Orthophosphate

Enzymes
  phospholipid phosphatase (EC 3.1.3.113)
